DpasE, FAD-dependent monooxygenase (MITE MITE0000490; uniprot P9WEX4)

Organism: Apiospora sacchari (Arthrinium sacchari)
Cofactors: FAD, NADP
FAD-dependent epoxidation on isoprenoid chain of polyketide pyrone substrate.

Reaction 1: oxidation. Epoxidation at C10-C11 of isoprenoid chain.
  CC(C)=CCC/C(C)=C/CC/C(C)=C/CC/C(C)=C/Cc1c(O)c(C)c(C)oc1=O => CC(C)=CCCC1(C)OC1CCC(C)=CCCC(C)=CCc1c(O)c(C)c(C)oc1=O (Epoxidation at C10-C11 of geranylgeranyl chain of prenylated α-pyrone polyketide. ) [intermediate]
  reaction SMARTS: [#6:1]-[#6:2](=[#6:4]-[#6:5]-[#6:6]-[#6:7](=[#6:9]-[#6:10]-[#6:11]-[#6:12](=[#6:14]-[#6:15]-[#6:16]-[#6:17](=[#6:19]-[#6:20]-[#6:21]1:[#6:29](=[#8:30]):[#8:28]:[#6:26](-[#6:27]):[#6:24](-[#6:25]):[#6:22]:1-[#8:23])-[#6:18])-[#6:13])-[#6:8])-[#6:3]>>[#6:1]-[#6:2](=[#6:4]-[#6:5]-[#6:6]-[#6:7]1(-[#6:9](-[#6:10]-[#6:11]-[#6:12](=[#6:14]-[#6:15]-[#6:16]-[#6:17](=[#6:19]-[#6:20]-[#6:21]2:[#6:29](=[#8:30]):[#8:28]:[#6:26](-[#6:27]):[#6:24](-[#6:25]):[#6:22]:2-[#8:23])-[#6:18])-[#6:13])-[#8]-1)-[#6:8])-[#6:3]
  evidence: Heterologous expression; doi:10.1038/s41467-020-15664-4

References: doi:10.1038/s41467-020-15664-4